Reaction: a cis,cis-delta5,23-C42:2-[acp] + H(+) + a malonyl-[acp] = a cis,cis-delta7,25-3-oxo-C44:2-[acp] + CO2 + a soluble [acyl-carrier protein]
Mass and charge balanced.
Compounds:
- a cis,cis-delta5,23-C42:2-[acp] (MNXM11051; metacycM:cis-cis-D5-23-C42-2-ACPs), C56H103N3O9PS*2, charge -1, SMILES [*]N[C@@H](COP(=O)([O-])OCC(C)(C)[C@@H](O)C(=O)NCCC(=O)NCCSC(=O)CCC/C=C\CCCCCCCCCCCCCCCC/C=C\CCCCCCCCCCCCCCCCCC)C([*])=O
- H(+) (MNXM1; mnx:PROTON), H, charge 1, SMILES [H+]
- a malonyl-[acp] (MNXM731939; metacycM:MALONYL-ACP), C17H26N3O11PS*2, charge -2, SMILES [*]N[C@@H](COP(=O)([O-])OCC(C)(C)[C@@H](O)C(=O)NCCC(=O)NCCSC(=O)CC(=O)[O-])C([*])=O
- a cis,cis-delta7,25-3-oxo-C44:2-[acp] (MNXM11056; metacycM:cis-cis-D7-25-3-oxo-C44-2-ACPs), C58H105N3O10PS*2, charge -1, SMILES [*]N[C@@H](COP(=O)([O-])OCC(C)(C)[C@@H](O)C(=O)NCCC(=O)NCCSC(=O)CC(=O)CCC/C=C\CCCCCCCCCCCCCCCC/C=C\CCCCCCCCCCCCCCCCCC)C([*])=O
- CO2 (MNXM13; chebi:16526), CO2, charge 0, SMILES O=C=O
- a soluble [acyl-carrier protein] (MNXM740695; metacycM:ACP), C14H25N3O8PS*2, charge -1, SMILES [*]N[C@@H](COP(=O)([O-])OCC(C)(C)[C@@H](O)C(=O)NCCC(=O)NCCS)C([*])=O

The same reaction in each source database:
- MetaCyc: a cis,cis-delta5,23-C42:2-[acp] + a malonyl-[acp] + H+ => a cis,cis-delta7,25-3-oxo-C44:2-[acp] + a soluble [acyl-carrier protein] + CO2

Names: cis,cis-delta7,25-3-oxo-C44:2-[acyl-carrier protein] synthase; meromycolic acid 3-oxoacyl-(acyl carrier protein) synthase II
EC numbers: 2.3.1.294 (meromycolic acid 3-oxoacyl-(acyl carrier protein) synthase II)
Source identifiers: MetaCyc RXN1G-334
MetaNetX MNXR123543
